A biochemical reaction

Equation:
N-Amidino-L-aspartate + H2O <=> L-Aspartate + Urea

Compounds:
H2O (C00001, H2O)
L-Aspartate (C00049, C4H7NO4)
Urea (C00086, CH4N2O)
N-Amidino-L-aspartate (C03139, C5H9N3O4)

Substrate-product pairs:
Urea / N-Amidino-L-aspartate (RC00329)
L-Aspartate / N-Amidino-L-aspartate (RC00380)

This reaction is N-amidino-L-aspartate amidinohydrolase.
KEGG reaction R00777

Enzymes:
amidinoaspartase (EC 3.5.3.14)

Cross-references:
RHEA: 14852
